Ligand: D3YWD4
Organism: Mus musculus

Receptors in cell-cell communication lists:
1. A0A0J9YUX1: listed by OmniPath ligrecextra; PMID 8663044
2. A0A0R4IZY3: listed by OmniPath ligrecextra; PMID 8663044
3. E9QK53: listed by OmniPath ligrecextra; stimulation; PMID 8663044, 25772309, 7592624, 23331499, 16597617
4. Fgfr1 (Fibroblast growth factor receptor 1): listed by OmniPath ligrecextra; PMID 8663044, 25772309, 7592624, 16597617